Pathway figure: Tryptophan-kynurenine pathway dysregulation resulting in impaired growth and neurodevelopment
Paper: Systems biology insights into the molecular drivers of childhood stunting and implications for intervention. Genevieve Dable-Tupas, et al. Front Nutr. 2026 Feb 25;13(NA). PMC12975901, F2
Candidate Homo sapiens genes, from OCR of the figure and alias matching: KMO, TNF, IDO1, NFKB1, KYAT1, KATNB1, F11R, TSTD1

Caption: Tryptophan-kynurenine pathway dysregulation resulting in impaired growth and neurodevelopment. Systemic and intestinal inflammation increase pro-inflammatory cytokine levels (TNF-α, IFN-γ, and NF-κB), which activate IDO1, diverting tryptophan toward the kynurenine pathway and its metabolites. This metabolic shift (dotted arrow) reduces tryptophan availability, leading to decreased serotonin production and contributing to impaired growth and cognitive development. TNF-α, Tumor Necrosis Factor-α; IFN-γ, Interferon-γ; NF-κB, Nuclear Factor kappa-B; IDO, indoleamine 2,3-dioxygenase; KMO, Kynurenine 3-monooxygenase; KAT I, Kynurenine aminotransferase I; KAT II, Kynurenine aminotransferase II; KAT III, Kynurenine aminotransferase III; KYNU, Kynureninase; TPH, Tryptophan hydroxylase. Created in BioRender. Crd, D. (2026), https://BioRender.com/i15r554
